Data on one enzyme class from the literature (BRENDA) (part 4 of 6)
Substrates and products in Bacillus sp. (in: Bacteria): Rocceline + NADPH -> ? [Suzuki 2001]; Solar Orange + NADPH -> ? [Suzuki 2001]; Sumifix Black B + NADPH -> ? [Suzuki 2001]; Acid orange 5 + NADH -> ? (36% of activity) [Maier 2004]; di-sodium-(R)-benzyl-azo-2,7-dihydroxy-3,6-disulfonyl-naphthaline + NADH -> ? [Maier 2004]; Direct blue 71 + NADH -> ? (75% of activity) [Maier 2004]; Mordant black 9 + NADH -> ? (38% of activity) [Maier 2004]; Mordant brown 96 + NADH -> ? (28% of activity) [Maier 2004]; Basic violet 3, Basic Red 9, Acid Blue 74, Acid blue 225, and Disperse red 86 are not metabolized [Maier 2004]; several derivatives of di-sodium-(R)-benzyl-azo-2,7-dihydroxy-3,6-disulfonyl-naphthaline tested as substrates are found to be metabolized [Maier 2004]; oxidized methyl red + NADH + H+ -> reduced methyl red + NAD+ [Ooi 2012]
Cofactors in Bacillus sp. (in: Bacteria): FAD (added FAD stimulates reaction) [Maier 2004]; NADH [Maier 2004, Chen 2006]; NADPH [Chen 2006, Bafana 2008b]; FAD (about 60% of the activity in presence of FMN. FAD binds to the apo-form and the bound FAD is stably retained in the enzyme molecule without degradation to FMN. The isoalloxazine ring of FAD localizes at the same site and plays the same role as that of FMN in the enzyme) [Ooi 2012]; FMN [Ooi 2012]
Inhibitors (-) in Bacillus sp. (in: Bacteria): 0.08% SDS together with 0.0022 mM KCN causes 50% inhibition [Maier 2004]
Specific activity in Bacillus sp. (in: Bacteria): 7.6 µmol/min/mg (recombinant enzyme at 50°C with roccelin) [Suzuki 2001]; 11.7 µmol/min/mg (native enzyme at 70°C with roccelin) [Suzuki 2001]; 15.4 µmol/min/mg (cofactor FAD, pH not specified in the publication, temperature not specified in the publication) [Ooi 2012]; 26.9 µmol/min/mg (cofactor FMN, pH not specified in the publication, temperature not specified in the publication) [Ooi 2012]
Subunits in Bacillus sp. (in: Bacteria): x * 20000, recombinant and native enzyme, SDS-PAGE [Suzuki 2001]; monomer (1 * 62000) [Chen 2006]; dimer (2 * 23000, SDS-PAGE) [Ooi 2012]
Molecular weight in Bacillus sp. (in: Bacteria): 20000 Da (x * 20000, recombinant and native enzyme, SDS-PAGE) [Suzuki 2001]; 61600 Da (SDS-PAGE) [Maier 2004]; 19000 Da [Chen 2006]; 62000 Da [Chen 2006]; 23000 Da (2 * 23000, SDS-PAGE) [Ooi 2012]; 45000 Da (gel filtration) [Ooi 2012]
pH optimum in Bacillus sp. (in: Bacteria): 7-8 (depending on the substrate) [Maier 2004]; 8-9 [Chen 2006]
Temperature optimum in Bacillus sp. (in: Bacteria): 50 °C (recombinant enzyme) [Suzuki 2001]; 70 °C (native enzyme) [Suzuki 2001]; 80 °C [Maier 2004, Chen 2006]; 70 °C [Chen 2006]
pI in Bacillus sp. (in: Bacteria): 5.3 [Maier 2004]
Thermal stability in Bacillus sp. (in: Bacteria): 30 °C (pH 10, half life: 7.6 h) [Maier 2004]; 50 °C (pH 7, half life: 1 d) [Maier 2004]; 60 °C (pH 10, half life: 1 h) [Maier 2004]; 60 °C (pH 7, half life: 3 h) [Maier 2004]
Cloning in Bacillus sp. (in: Bacteria): expression in Escherichia coli [Suzuki 2001, Ooi 2012]
Purification in Bacillus sp. (in: Bacteria): recombinant enzyme [Suzuki 2001]
Application in Bacillus sp. (in: Bacteria): degradation (potential for the treatment of azo dye contaminated wastewater) [Maier 2004]
Substrates and products in Staphylococcus aureus: direct blue 14 + ? -> o-tolidine + ? [Chen 2006]; methyl red + ? -> ? [Chen 2006]; 2-[4-(dimethylamino)phenylazo]benzoic acid + NADPH -> N,N-dimethyl-p-phenylenediamine + 2-aminobenzoic acid + NADP+ [Chen 2005]; Amaranth + NADPH -> ? + NADP+ [Chen 2005]; does not react with NADH as electron donor [Chen 2005]; Orange II + NADPH -> ? + NADP+ [Chen 2005]; Ponceau BS + NADPH -> ? + NADP+ [Chen 2005]; Ponceau S + NADPH -> ? + NADP+ [Chen 2005]; BHQ-10 + NADPH + H+ -> ? + NADP+ [Johansson 2011]; flame orange + NADPH + H+ -> ? + NADP+ [Johansson 2011]; Janus green B + NADPH + H+ -> ? + NADP+ [Johansson 2011]; methyl orange + NADPH + H+ -> ? + NADP+ [Johansson 2011]; ammoniumazo-1, citrus yellow, orange G, Ponceau BS, and ruby red are inert to reduction with BTI1 [Johansson 2011]; o-methyl red + NADPH + H+ -> ? + NADP+ [Johansson 2011]
Cofactors in Staphylococcus aureus: FMN [Chen 2006, Bafana 2008b]; NADPH [Chen 2006, Chen 2005, Bafana 2008b]; FMN (four non-covalently bound FMN) [Chen 2005]
KM in Staphylococcus aureus: 0.057 mM for 2-[4-(dimethylamino)phenylazo]benzoic acid (in 25 mM potassium phosphate buffer (pH 7.1), 0.25 mM 2-[4-(dimethylamino)phenylazo]benzoic acid and 0.1 mM NADPH) [Chen 2005]; 0.074 mM for NADPH (in 25 mM potassium phosphate buffer (pH 7.1), 0.25 mM azo dye and 0.1 mM NADPH) [Chen 2005]; 0.0097 mM for o-methyl red (pH not specified in the publication, 22°C) [Johansson 2011]; 0.059 mM for BHQ-10 (pH not specified in the publication, 22°C) [Johansson 2011]; 0.3 mM for Methyl orange (pH not specified in the publication, 22°C) [Johansson 2011]; 0.51 mM for flame orange (pH not specified in the publication, 22°C) [Johansson 2011]
Specific activity in Staphylococcus aureus: 0.015 µmol/min/mg (crude cell extract) [Chen 2005]; 0.14 µmol/min/mg (after purification) [Chen 2005]
Subunits in Staphylococcus aureus: homotetramer (4 * 21250) [Chen 2006]; tetramer (4 * 20000, SDS-PAGE) [Chen 2005]
Molecular weight in Staphylococcus aureus: 21250 Da (4 * 21250) [Chen 2006]; 85000 Da [Chen 2006]; 20000 Da (SDS-PAGE) [Chen 2005]; 85000 Da (gel filtration) [Chen 2005]
pH optimum in Staphylococcus aureus: 6-6.6 [Chen 2006]; the reduction rate is both dye and pH specific [Johansson 2011]; 5.5-6 (substrate Janus green B) [Johansson 2011]; 6-6.5 (substrates BHQ-10 and o-methyl red) [Johansson 2011]; 6 (substrate methyl orange) [Johansson 2011]; 8.3 (flame orange reduction rate increases up to at least pH 8.3) [Johansson 2011]
Temperature optimum in Staphylococcus aureus: 35-40 °C [Chen 2006]
Cloning in Staphylococcus aureus: expressed in Escherichia coli [Chen 2005]
Purification in Staphylococcus aureus: HiPrep 16/10 Q XL anion-exchange column chromatography and HiLoad 26/60 Superdex 200 gel fltration [Chen 2005]
Reaction and mechanism in Pseudomonas putida: N,N-dimethyl-1,4-phenylenediamine + aniline + 2 NADP+ = 4-(dimethylamino)azobenzene + 2 NADPH + 2 H+ (the catalytic reaction requires tautomerisation of the azo compound to a quinoneimine and provides a unifying mechanism for the reduction of azo substrates by azoreductases) [Ryan 2017]
Substrates and products in Pseudomonas putida: in general, the substrates of azoreductases do not make many specific hydrophilic interactions, which explains the ability of the active site to accommodate a range of hydrophobic substrates [Ryan 2017]; reactive black 5 + NADPH + H+ -> ? + NADP+ [Ryan 2017]; the bifunctional enzyme shows activity with quinone substrates, anthraquinone-2-sulfonic acid, 1,4-benzoquinone, 1,2-dihydroxybenzene (catechol), 2-hydroxy-1,4-naphthoquinone (Lawsone), and 1,2-naphthoquinone-4-sulfonate, and NADPH as cofactor, cf. EC 1.6.5.10 [Brissos 2014]
Cofactors in Pseudomonas putida: NADPH [Ryan 2017]; NAD(P)H [Brissos 2014]
Inhibitors (-) in Pseudomonas putida: Cibacron blue (a competitive NAD(P)H inhibitor) [Ryan 2017]
KM in Pseudomonas putida: wild-type and mutant kinetics and thermodynamics, overview [Brissos 2014]
Function in Pseudomonas putida: evolution (phylogeny of azoreductases, overview) [Ryan 2017]; physiological function (bacterial azoreductases are associated with the activation of two classes of drug, azo drugs for the treatment of inflammatory bowel disease and nitrofuran antibiotics, mechanism of reduction of azo compounds, overview) [Ryan 2017]; physiological function (Pseudomonas putida MET94 is a bacteria that degrades a wide range of structurally distinct azo dyes with high efficiency and the azoreductase PpAzoR plays a key role in this process) [Brissos 2014]
Localisation in Pseudomonas putida: azoreductases are primarily cytosolic enzymes, but have been shown to be secreted during exposure of bacteria to azo dyes [Ryan 2017]
Variants in Pseudomonas putida: improvement of the kinetic and thermodynamic stability of the azoreductase by directed evolution via rational design approaches, five rounds of mutagenesis/recombination are followed by high-throughput screening. Mutant 1B6 shows a 300fold higher half-life at 50°C compared to the wild-type enzyme. mutant 1B6 has a folded state slightly less stable than the wild-type (with lower melting and optimal temperatures) but in contrast is more resistant to irreversible denaturation. The superior kinetic stability of 1B6 variant is therefore related to an increased resistance of the unfolded monomers to aggregation through the introduction of mutations that disturb hydrophobic patches and increase the surface net charge of the protein. Mutants 2A1 and 2A1-Y179H show increased thermodynamic stability with a 10-20°C higher melting temperature than wild-type, these residues are mostly involved in strengthening the solvent-exposed loops or the inter-dimer interactions of the folded state. Molecular details of mutations that improve stability, overview [Brissos 2014]; Q192R (site-directed mutagenesis, analysis of initial activity and thermostability (at 55°C, 60 min) relative to parental mutant variant B1G6) [Brissos 2014]; Q192R/A46P/V159A (site-directed mutagenesis, analysis of initial activity and thermostability (at 55°C, 90 min) relative to parental mutant variant 16B7) [Brissos 2014]; Q192R/A46P/V159A/A48P (site-directed mutagenesis, analysis of initial activity and thermostability (at 60°C, 45 min) relative to parental mutant variant 2A1) [Brissos 2014]; Q192R/A46P/V159A/C129S (site-directed mutagenesis, analysis of initial activity and thermostability (at 60°C, 45 min) relative to parental mutant variant 23C10) [Brissos 2014]; Q192R/A46P/V159A/C129S/A178D/A31S/K74E/A88G/L143Q (site-directed mutagenesis, analysis of initial activity and thermostability (at 85°C, 150 min) relative to parental mutant variant 2F11) [Brissos 2014]; Q192R/A46P/V159A/C129S/A178D/A77T/F98L/N131D (site-directed mutagenesis, analysis of initial activity and thermostability (at 85°C, 150 min) relative to parental mutant variant 3B9) [Brissos 2014]; Q192R/A46P/V159A/C129S/A178D/A88G/N131D/L143Q (site-directed mutagenesis, analysis of initial activity and thermostability (at 85°C, 150 min) relative to parental mutant variant 1B6) [Brissos 2014]; Q192R/A46P/V159A/C129S/A178D/K74E/L143Q (site-directed mutagenesis, analysis of initial activity and thermostability (at 85°C, 150 min) relative to parental mutant variant 2E4) [Brissos 2014]
Variants in Pseudomonas putida: Q192R/A46P/V159A/C129S/A178D/N131D/L143Q (site-directed mutagenesis, analysis of initial activity and thermostability (at 85°C, 150 min) relative to parental mutant variant 6F11) [Brissos 2014]; Q192R/A46P/V159A/C129S/A77T/N131D (site-directed mutagenesis, analysis of initial activity and thermostability (at 80°C, 60 min) relative to parental mutant variant 14D4) [Brissos 2014]; Q192R/A46P/V159A/C129S/D7H/A178D (site-directed mutagenesis, analysis of initial activity and thermostability (at 80°C, 60 min) relative to parental mutant variant 13G10) [Brissos 2014]; Q192R/A46P/V159A/C129S/E36D/L143Q (site-directed mutagenesis, analysis of initial activity and thermostability (at 80°C, 60 min) relative to parental mutant variant 1C11) [Brissos 2014]; Q192R/A46P/V159A/C129S/I6V/T79R/Y179H (site-directed mutagenesis, analysis of initial activity and thermostability (at 80°C, 60 min) relative to parental mutant variant 32F5) [Brissos 2014]; Q192R/A46P/V159A/C129S/K74E/A88G (site-directed mutagenesis, analysis of initial activity and thermostability (at 80°C, 60 min) relative to parental mutant variant 23C5) [Brissos 2014]; Q192R/A46P/V159A/C129S/L161M/L169P (site-directed mutagenesis, analysis of initial activity and thermostability (at 80°C, 60 min) relative to parental mutant variant 27E4) [Brissos 2014]; Q192R/A46P/V159A/C129S/N14D/L143Q (site-directed mutagenesis, analysis of initial activity and thermostability (at 80°C, 60 min) relative to parental mutant variant 6F10) [Brissos 2014]; Q192R/A46P/V159A/C129S/Y179H (site-directed mutagenesis, analysis of initial activity and thermostability (at 80°C, 60 min) relative to parental mutant variant 23E4) [Brissos 2014]; Q192R/A46P/V159A/Y179H (site-directed mutagenesis, analysis of initial activity and thermostability (at 60°C, 45 min) relative to parental mutant variant 19E4) [Brissos 2014]; Q192R/Y179H (site-directed mutagenesis, analysis of initial activity and thermostability (at 55°C, 90 min) relative to parental mutant variant 12B8) [Brissos 2014]; Y179H (site-directed mutagenesis, analysis of initial activity and thermostability (at 55°C, 60 min) relative to parental mutant variant K7E3) [Brissos 2014]
Subunits in Pseudomonas putida: homodimer [Brissos 2014]
pH optimum in Pseudomonas putida: 7 (assay at) [Brissos 2014]
Temperature optimum in Pseudomonas putida: 30 °C (assay at) [Brissos 2014]
Crystal structure in Pseudomonas putida: structure of reactive black 5 bound to ppAzoR, PDBs ID 4C14 [Ryan 2017]
Cloning in Pseudomonas putida: phylogenetic tree [Ryan 2017]; recombinant expression in Escherichia coli strains Tuner(DE3) and KRX [Brissos 2014]
Application in Pseudomonas putida: drug development (azoreductases from enteric bacteria are targets in the development of drugs for the treatment of colon related disorders) [Ryan 2017]
Natural substrates and products in Pigmentiphaga kullae: 1-(4'-carboxyphenylazo)-4-naphthol + NAD(P)H -> 4-amino-1-benzoic acid + NAD(P)+ + 1-amino-4-hydroxynaphthalene (substrate can be utilized as sole carbon and energy source) [Bluemel 2003]
Substrates and products in Pigmentiphaga kullae: 1-(4'-carboxyphenylazo)-4-naphthol + NAD(P)H -> 4-amino-1-benzoic acid + NAD(P)+ + 1-amino-4-hydroxynaphthalene (substrate is carboxy-Orange I) [Bluemel 2003]; 4-(4-nitrophenylazo)-1-naphthol + NAD(P)H -> ? (substrate is Magneson II, 13% of the activity with carboxy-Orange I) [Bluemel 2003]; Methyl Red, Amaranth, Ponceau BS, Ponceau S, Orange II, Orange G, Megneson II, 1-(4-nitrophenylazo)-2-naphthol, and 4-(4-nitrophenylazo)-resorcinol are not reduced by AzoB [Chen 2010]; N,N-dimethyl-1,4-phenylenediamine + aniline + 2 NADP+ -> 4-(dimethylamino)azobenzene + 2 NADPH + 2 H+ [Chen 2010]; Orange I + NADH -> ? (both NADH and NADPH can be used as an electron donor for its activity with 4-(4-hydroxy-1-naphthylazo)benzenesulfonic acid (Orange I) as substrate) [Chen 2010]; Orange I + NADPH -> ? (both NADH and NADPH can be used as an electron donor for its activity with 4-(4-hydroxy-1-naphthylazo)benzenesulfonic acid (Orange I) as substrate) [Chen 2010]
Cofactors in Pigmentiphaga kullae: NADH [Bluemel 2003, Chen 2006]; NADPH [Bluemel 2003, Chen 2006]; AzoB belongs to the flavin-free azoreductase group [Chen 2010]; NADH (when NADPH serves as the electron donor, the activity of the enzyme is 63% higher than that when NADH is used) [Chen 2010]; NADPH (when NADPH serves as the electron donor, the activity of the enzyme is 63% higher than that when NADH is used) [Chen 2010]
KM in Pigmentiphaga kullae: 0.001 mM for NADPH (pH 6.8, 45°C) [Chen 2010]; 0.003 mM for Orange I (using NADPH as proton donor, at pH 6.8, 45°C) [Chen 2010]; 0.0086 mM for NADH (pH 6.8, 45°C) [Chen 2010]; 0.17 mM for Orange I (using NADH as proton donor, at pH 6.8, 45°C) [Chen 2010]
Specific activity in Pigmentiphaga kullae: 2.8 µmol/min/mg (purified enzyme, pH 7.1 with 1-(4'-carboxyphenylazo)-4-naphthol and NADH as substrates) [Bluemel 2003]; 2.9 µmol/min/mg (crude extract, using Orange I as the substrate with NADH as proton donor, pH 6.8, 45°C) [Chen 2010]; 10.1 µmol/min/mg (purified enzyme, using Orange I as the substrate with NADH as proton donor, pH 6.8, 45°C) [Chen 2010]
Subunits in Pigmentiphaga kullae: monomer (1 * 21000) [Chen 2006]; monomer (1 * 22000, SDS-PAGE and gel filtration) [Chen 2010]
Molecular weight in Pigmentiphaga kullae: 20000 Da (SDS-PAGE) [Bluemel 2003]; 20560 Da (calculated from the deduced amino acid sequence) [Bluemel 2003]; 21000 Da [Chen 2006]; 21300 Da (calculated from amino acid sequence) [Chen 2010]; 22000 Da (SDS-PAGE and gel filtration) [Chen 2010]
pH optimum in Pigmentiphaga kullae: 6.2 [Chen 2006]; 6 (for activity of the enzyme with Orange I, in 50 mM Sorensen's phosphate buffer) [Chen 2010]
Temperature optimum in Pigmentiphaga kullae: 41 °C [Chen 2006]; 45 °C (for activity of the enzyme with Orange I) [Chen 2010]
Cloning in Pigmentiphaga kullae: expressed in Escherichia coli BL21(DE3)pLysS using a phage T7-promotor system [Bluemel 2003]; expressed in Escherichia coli BL21-Gold(DE3)pLysS cells [Chen 2010]
Purification in Pigmentiphaga kullae: phenyl Sepharose column chromatography and HiPrep SP XL column chromatography [Chen 2010]
Application in Pigmentiphaga kullae: environmental protection (potential for the treatment of azo dye contaminated wastewater) [Bluemel 2003]
Substrates and products in Geobacillus stearothermophilus: 1-(2-pyridylazo)-2-naphthol + NADH + H+ => ? + NAD+ [Matsumoto 2010]; acid red 88 + NADH + H+ => ? + NAD+ (10% of hte activity with methyl red at 30°C) [Matsumoto 2010]; Congo red + NADH + H+ => ? + NAD+ [Matsumoto 2010]; ethyl red + NADH + H+ => ? + NAD+ (best substrate, 182% of the activity with methyl red at 30°C) [Matsumoto 2010]; methyl red + 2 NADH + 2 H+ => o-aminobenzoic acid + N,N-dimethyl-p-phenylenediamine + 2 NAD+ [Matsumoto 2010]; orange I + NADH + H+ => ? + NAD+ [Matsumoto 2010]; Acid Orange 52 + NADPH + H+ -> ? [Suzuki 2019]; Acid Red 88 + NADPH + H+ -> ? [Suzuki 2019]; Acid Yellow 23 + NADPH + H+ -> ? [Suzuki 2019]; Congo Red + NADPH + H+ -> ? [Suzuki 2019]; Direct Brown 44 + NADPH + H+ -> ? [Suzuki 2019]; Direct Red 80 + NADPH + H+ -> ? [Suzuki 2019]; Methyl Red + NADPH + H+ -> 2-aminobenzoic acid + N,N-dimethyl-1,4-phenylenediamine + NADP+ [Suzuki 2019]; Mordant Orange 1 + NADPH + H+ -> ? [Suzuki 2019]; Orange II + NADPH + H+ -> ? [Suzuki 2019]; Reactive Black 5 + NADPH + H+ -> ? [Suzuki 2019]; Reactive Orange 16 + NADPH + H+ -> ? [Suzuki 2019]; Reactive Red 120 + NADPH + H+ -> ? [Suzuki 2019]; Reactive Red 180 + NADPH + H+ -> ? [Suzuki 2019]; Reactive Red 22 + NADPH + H+ -> ? [Suzuki 2019]; Reactive Yellow 17 + NADPH + H+ -> ? [Suzuki 2019]
Cofactors in Geobacillus stearothermophilus: FMN [Matsumoto 2010]; no substrates: NADP+, NAD+ [Matsumoto 2010]; NADH (NADH preferred over NADPH) [Matsumoto 2010]; NADPH (NADH is preferred over NADPH) [Matsumoto 2010]
Specific activity in Geobacillus stearothermophilus: 0.2 µmol/min/mg (cosubstrate NADPH, pH 7.4, 30°C) [Matsumoto 2010]; 25.8 µmol/min/mg (cosubstrate NADH, pH 7.4, 30°C) [Matsumoto 2010]
Subunits in Geobacillus stearothermophilus: dimer (2 * 23600, SDS-PAGE) [Matsumoto 2010]
Molecular weight in Geobacillus stearothermophilus: 23600 Da (2 * 23600, SDS-PAGE) [Matsumoto 2010]; 46000 Da (gel filtration) [Matsumoto 2010]
Temperature optimum in Geobacillus stearothermophilus: 85 °C [Matsumoto 2010]
Thermal stability in Geobacillus stearothermophilus: 30 °C (one month, 67% residual activity) [Matsumoto 2010]; 60 °C (10 min, no loss of activity) [Matsumoto 2010]
Cloning in Geobacillus stearothermophilus: expression in Escherichia coli [Matsumoto 2010]
Substrates and products in Pantoea agglomerans: 2-[4-(dimethylamino)phenylazo]benzoic acid + NADH -> 2-aminobenzoic acid + N,N-dimethyl-1,4-phenylenediamine + NAD+ (substrate is Methyl red) [Moutaouakkil 2003]; Amaranth + NADH -> ? (35% of the activity with Methyl red) [Moutaouakkil 2003]; Disperse yellow + NADH -> ? (85% of the activity with Methyl red) [Moutaouakkil 2003]; Orange G + NADH -> ? (30% of the activity with Methyl red) [Moutaouakkil 2003]; Trypan blue + NADH -> ? (50% of the activity with Methyl red) [Moutaouakkil 2003]
Cofactors in Pantoea agglomerans: NADH [Moutaouakkil 2003, Chen 2006]
Inhibitors (-) in Pantoea agglomerans: Cd2+ (IC50: 0.13 mM) [Moutaouakkil 2003]; Fe2+ (IC50: 0.11 mM) [Moutaouakkil 2003]; Hg2+ (IC50: 0.17 mM) [Moutaouakkil 2003]; Mn2+ (IC50: 0.43 mM) [Moutaouakkil 2003]; Zn2+ (IC50: 0.28 mM) [Moutaouakkil 2003]
IC50 in Pantoea agglomerans: 0.11 mM for Fe2+ (IC50: 0.11 mM) [Moutaouakkil 2003]; 0.13 mM for Cd2+ (IC50: 0.13 mM) [Moutaouakkil 2003]; 0.17 mM for Hg2+ (IC50: 0.17 mM) [Moutaouakkil 2003]; 0.28 mM for Zn2+ (IC50: 0.28 mM) [Moutaouakkil 2003]; 0.43 mM for Mn2+ (IC50: 0.43 mM) [Moutaouakkil 2003]
KM in Pantoea agglomerans: 0.029 mM for 2-[4-(dimethylamino)phenylazo]benzoic acid (pH 7.0, 25°C) [Moutaouakkil 2003]; 0.059 mM for NADH (pH 7.0, 25°C) [Moutaouakkil 2003]
Subunits in Pantoea agglomerans: monomer (1 * 28000, SDS-PAGE) [Moutaouakkil 2003]; monomer (1 * 28000) [Chen 2006]
Molecular weight in Pantoea agglomerans: 28000 Da (native PAGE) [Moutaouakkil 2003]; 28000 Da [Chen 2006]
pH optimum in Pantoea agglomerans: 7 [Moutaouakkil 2003, Chen 2006]
pH range in Pantoea agglomerans: 5.5-8 [Moutaouakkil 2003]
Temperature optimum in Pantoea agglomerans: 35 °C [Moutaouakkil 2003, Chen 2006]
Temperature range in Pantoea agglomerans: 5-60 °C [Moutaouakkil 2003]
Storage in Pantoea agglomerans: -20°C, 50% glycerol [Moutaouakkil 2003]
Application in Pantoea agglomerans: environmental protection (potential for the treatment of azo dye contaminated wastewater) [Moutaouakkil 2003]
Substrates and products in Shewanella sp. IFN4: acid red 88 + NADPH + H+ -> ? + NADP+ [Imran 2016]; acid yellow 19 + NADPH + H+ -> ? + NADP+ (low activity) [Imran 2016]; direct red 81 + NADPH + H+ -> ? + NADP+ [Imran 2016]; disperse orange 3 + NADPH + H+ -> ? + NADP+ [Imran 2016]; wide substrate specificity of the enzyme. No activity with reactive blue 4 [Imran 2016]; reactive black 5 + NADPH + H+ -> ? + NADP+ (best substrate) [Imran 2016]
Cofactors in Shewanella sp. IFN4: NADPH [Imran 2016]
Activators (+) in Shewanella sp. IFN4: anthraquinone-2,6-disulfonic acid (activates about 2.5fold) [Imran 2016]; anthraquinone-2-sulfonic acid (activates about 3fold) [Imran 2016]; the enzyme is stimulated on the addition of flavin or quinone compounds. Supplementation of the azoreductase assay with redox active substances (riboflavin, anthraquinone-2,6-disulfonic acid, and anthraquinone-2-sulfonic acid) increases the specific activity of membrane-bound azoreductase as the shuttling of electrons to azo substrate is promoted [Imran 2016]; riboflavin (activates about 2fold) [Imran 2016]
Specific activity in Shewanella sp. IFN4: 3.55 µmol/min/mg (pH 8.0, 45°C, crude enzyme, substrate reactive black 5) [Imran 2016]; 139.63 µmol/min/mg (pH 8.0, 45°C, purified enzyme, substrate reactive black 5) [Imran 2016]
Function in Shewanella sp. IFN4: the azoreductase of the Shewanella sp. strain IFN4 reduces the azo dyes extracellularly while being attached with the plasma membrane. Electrons generated by cellular metabolism must be transported outside the cell in order to reduce substrate. Electrons are transferred from the menaquinone pool in the cytoplasmic membrane to the bacterial cell surface through a series of proteins. Shewanella sp. secretes redox-active flavin compounds able to transfer electrons between the cell surface and substrate in a cyclic fashion, a process termed electron shuttling. In the absence of redox-active flavin compounds transfer of electrons to the substrate is a slow process. Therefore, supplementation of the azoreductase assay with redox active substances (riboflavin, anthraquinone-2,6-disulfonic acid, and anthraquinone-2-sulfonic acid) increases the specific activity of membrane-bound azoreductase as the shuttling of electrons to azo substrate is promoted [Imran 2016]; physiological function (the enzyme is identified as a primary functional membrane-bound azoreductase used by members of the genus Shewanella to degrade azo dyes. Complete degradation of azo dyes by bacteria occurs in two sequential steps. In the first step, reductive cleavage of the azo bond takes place under anaerobic conditions, generating colorless aromatic amines, which are further degraded by aerobic processes. The reduction step is carried out mainly by azoreductase enzymes, which then cleave the azo bond by transferring electrons from reducing equivalents (NADH or NADPH) generated from the metabolism of organic compounds to the dye molecule) [Imran 2016]
Localisation in Shewanella sp. IFN4: the azoreductase of the Shewanella sp. strain IFN4 reduces the azo dyes extracellularly while being attached with the plasma membrane [Imran 2016]; plasma membrane (membrane-bound azoreductase) [Imran 2016]
Molecular weight in Shewanella sp. IFN4: 33000 Da (native PAGE) [Imran 2016]
pH optimum in Shewanella sp. IFN4: 8 [Imran 2016]
pH range in Shewanella sp. IFN4: 5-9.5 (activity range, profile overview) [Imran 2016]
Temperature optimum in Shewanella sp. IFN4: 45 °C [Imran 2016]
Temperature range in Shewanella sp. IFN4: 4-70 °C (activity range, profile overview, inactive at 80°C) [Imran 2016]
Thermal stability in Shewanella sp. IFN4: 4-50 °C (partially purified enzyme, pH 8.0, 30 min, stable at) [Imran 2016]; 55 °C (partially purified enzyme, pH 8.0, 30 min, 50% of maximal activity remaining) [Imran 2016]; 70 °C (partially purified enzyme, pH 8.0, 30 min, inactivation) [Imran 2016]
Purification in Shewanella sp. IFN4: 39.3fold by ammonium sulfate fractionation and anion exchange chromatography [Imran 2016]
Substrates and products in Bacillus cereus: 4-(dimethylamino)azobenzene + 2 NADPH -> N,N-dimethyl-1,4-phenylenediamine + aniline + 2 NADP+ + 2 H+ [Matsudomi 1977]; new coccine + NADPH -> ? [Matsudomi 1977]
Cofactors in Bacillus cereus: FAD (increases activity) [Matsudomi 1977]; flavin (prosthetic group seems to be flavin) [Matsudomi 1977]; no activity with NADH [Matsudomi 1977]; NADPH (specific for) [Matsudomi 1977]; riboflavin (no activation) [Matsudomi 1977]
Metals and ions in Bacillus cereus: Mg2+ (slight activation) [Matsudomi 1977]
Activators (+) in Bacillus cereus: FMN (increases activity) [Matsudomi 1977]
Inhibitors (-) in Bacillus cereus: Ag+ (1 mM, 92% inhibition) [Matsudomi 1977]; Cu2+ (1 mM, 88% inhibition) [Matsudomi 1977]; Fe2+ (1 mM, 90% inhibition) [Matsudomi 1977]; Fe3+ (1 mM, 85% inhibition) [Matsudomi 1977]; Hg2+ (1 mM, 75% inhibition) [Matsudomi 1977]; not inhibited by N-ethylmaleimide, p-chloromercuribenzoate and monoiodoacetic acid [Matsudomi 1977]; SDS (1 mM, 50% inhibition) [Matsudomi 1977]
Specific activity in Bacillus cereus: 0.566 µmol/min/mg [Matsudomi 1977]
Localisation in Bacillus cereus: intracellular [Matsudomi 1977]
pH optimum in Bacillus cereus: 7 [Matsudomi 1977]
pH range in Bacillus cereus: 4-10 (pH 4.0: about 10% activity, pH 10.0: about 20% activity) [Matsudomi 1977]
Temperature optimum in Bacillus cereus: 40 °C [Matsudomi 1977]
Temperature range in Bacillus cereus: 5-70 °C (at 5°C and 70°C: about 55% of maximal activity) [Matsudomi 1977]
pH stability in Bacillus cereus: 6-8 (5°C, 7 days, stable) [Matsudomi 1977]
Thermal stability in Bacillus cereus: 60 °C (10 min, stable up to) [Matsudomi 1977]; 80 °C (10 min, 45% loss of activity) [Matsudomi 1977]

Enzyme: EC 1.7.1.6: azobenzene reductase.
Protein in Bacillus sp. (in: Bacteria): sp. OY1-2 isolated from soil near a waste-water plant [Suzuki 2001]; studied in [Maier 2004, Chen 2006, Ooi 2012]; azr (Q9FAW5) (OY1-2) [Bafana 2008b]
Names used in Bacillus sp. (in: Bacteria): azoreductase [Chen 2006, Bafana 2008b]; AzrA [Ooi 2012]
Protein in Staphylococcus aureus: studied in [Chen 2006, Chen 2005]; azo1 (Q50H63) [Bafana 2008b, Johansson 2011]
Names used in Staphylococcus aureus: Azo 1 [Chen 2005]; NADPH-flavin azoreductase [Chen 2005]; azoreductase [Bafana 2008b]; AzoR [Johansson 2011]; BTI1 [Johansson 2011]
Protein in Pseudomonas putida: studied in [Ryan 2017, Brissos 2014]
Names used in Pseudomonas putida: azoreductase [Ryan 2017, Brissos 2014]; PpAzoR [Ryan 2017, Brissos 2014]
Protein in Pigmentiphaga kullae: Q6YAN1 (previously Pseudomonas sp. K24) [Bluemel 2003]; studied in [Chen 2006]; Q6YAN1 (K24) [Bafana 2008b]; EV675_5449 (D5HN83) [Chen 2010]
Names used in Pigmentiphaga kullae: azoreductase [Chen 2006, Bafana 2008b, Chen 2010]; AzoB [Chen 2010]
Protein in Geobacillus stearothermophilus: azr (Q8RR37) (IFO 13737) [Bafana 2008b]; azoR (Q9X4K2) [Matsumoto 2010]; studied in [Suzuki 2019]
Names used in Geobacillus stearothermophilus: azoreductase [Bafana 2008b]; AzrG [Matsumoto 2010]; AZR [Suzuki 2019]
Protein in Pantoea agglomerans: studied in [Moutaouakkil 2003, Chen 2006]
Names used in Pantoea agglomerans: azoreductase [Chen 2006]
Protein in Shewanella sp. IFN4: studied in [Imran 2016]
Names used in Shewanella sp. IFN4: azoreductase [Imran 2016]
Protein in Bacillus cereus: T-105 [Matsudomi 1977]

References:
[Matsudomi 1977] Matsudomi, N.; Kobayashi, K.; Akuta, S. Purification and some properties of new coccine (NC)-reductase from Bacillus cereus T-105 strain (1977), Agric. Biol. Chem., 41, 2323-2329.
[Suzuki 2001] Suzuki, Y.; Yoda, T.; Ruhul, A.; Sugiura, W. Molecular cloning and characterization of the gene coding for azoreductase from Bacillus sp. OY1-2 isolated from soil (2001), J. Biol. Chem., 276, 9059-9065.
[Maier 2004] Maier, J.; Kandelbauer, A.; Erlacher, A.; Cavaco-Paulo, A.; Guebitz, G.M. A new alkali-thermostable azoreductase from Bacillus sp. strain SF (2004), Appl. Environ. Microbiol., 70, 837-844.
[Bluemel 2003] Bluemel, S.; Stolz, A. Cloning and characterization of the gene coding for the aerobic azoreductase from Pigmentiphaga kullae K24 (2003), Appl. Microbiol. Biotechnol., 62, 186-190.
[Moutaouakkil 2003] Moutaouakkil, A.; Zeroual, Y.; Zohra Dzayri, F.; Talbi, M.; Lee, K.; Blaghen, M. Purification and partial characterization of azoreductase from Enterobacter agglomerans (2003), Arch. Biochem. Biophys., 413, 139-146.
[Chen 2006] Chen, H. Recent advances in azo dye degrading enzyme research (2006), Curr. Protein Pept. Sci., 7, 101-111.
[Chen 2005] Chen, H.; Hopper, S.L.; Cerniglia, C.E. Biochemical and molecular characterization of an azoreductase from Staphylococcus aureus, a tetrameric NADPH-dependent flavoprotein (2005), Microbiology, 151, 1433-1441.
[Bafana 2008b] Bafana, A.; Chakrabarti, T. Lateral gene transfer in phylogeny of azoreductase enzyme (2008), Comput. Biol. Chem., 32, 191-197.
[Chen 2010] Chen, H.; Feng, J.; Kweon, O.; Xu, H.; Cerniglia, C. Identification and molecular characterization of a novel flavin-free NADPH preferred azoreductase encoded by azoB in Pigmentiphaga kullae K24 (2010), BMC Biochem., 11, 13.
[Johansson 2011] Johansson, H.E.; Johansson, M.K.; Wong, A.C.; Armstrong, E.S.; Peterson, E.J.; Grant, R.E.; Roy, M.A.; Reddington, M.V.; Cook, R.M. BTI1, an azoreductase with pH-dependent substrate specificity (2011), Appl. Environ. Microbiol., 77, 4223-4225.
[Matsumoto 2010] Matsumoto, K.; Mukai, Y.; Ogata, D.; Shozui, F.; Nduko, J.; Taguchi, S.; Ooi, T. Characterization of thermostable FMN-dependent NADH azoreductase from the moderate thermophile Geobacillus stearothermophilus (2010), Appl. Microbiol. Biotechnol., 86, 1431-1438.
[Ooi 2012] Ooi, T.; Ogata, D.; Matsumoto, K.; Nakamura, G.; Yu, J.; Yao, M.; Kitamura, M.; Taguchi, S. Flavin-binding of azoreductase: Direct evidences for dual-binding property of apo-azoreductase with FMN and FAD (2012), J. Mol. Catal. B, 74, 204-208.
[Ryan 2017] Ryan, A. Azoreductases in drug metabolism (2017), Br. J. Pharmacol., 174, 2161-2173 .
[Imran 2016] Imran, M.; Negm, F.; Hussain, S.; Ashraf, M.; Ashraf, M.; Ahmad, Z.; Arshad, M.; Crowley, D. Characterization and purification of membrane-bound azoreductase from azo dye degrading Shewanella sp. strain IFN4 (2016), CSAWAC, 44, 1523-1530 .
[Brissos 2014] Brissos, V.; Goncalves, N.; Melo, E.; Martins, L. Improving kinetic or thermodynamic stability of an azoreductase by directed evolution (2014), PLoS ONE, 9, e87209 .
[Suzuki 2019] Suzuki, H. Remarkable diversification of bacterial azoreductases primary sequences, structures, substrates, physiological roles, and biotechnological applications (2019), Appl. Microbiol. Biotechnol., 103, 3965-3978 .